Kinetic measurements of one enzymatic reaction
Saccharomyces cerevisiae: phosphoglycerate kinase (EC 2.7.2.3), PGK1 (P00560). Source: Reactivity and metal-dependent stereospecificity of the phosphorothioate analogs of ADP and ATP and reactivity of Cr(III)ATP in the 3-phosphoglycerate kinase reaction. Structure of the metal nucleotide substrates (PMID 7045111).
  forward direction; cofactor Mg2+; pH 7.6; concentration((S)-ATP-beta-S) 5e-05 to 0.001 M, Km((S)-ATP-beta-S) 0.00043 M, Vmax 0.0002 mol s^-1 g^-1, concentration(Glycerate 3-phosphate) 0.01 M
  forward direction; cofactor Mg2+; pH 7.6; Vmax 0.0001667 mol s^-1 g^-1, concentration(Glycerate 3-phosphate) 0.01 M, concentration((S)-ATP-beta-S) 5e-05 to 0.001 M, Km((S)-ATP-beta-S) 0.0003 M
  forward direction; cofactor Zn2+; pH 7.6; Vmax 0.00011 mol s^-1 g^-1, Km((S)-ATP-beta-S) 0.001 M, concentration(Glycerate 3-phosphate) 0.01 M, concentration((S)-ATP-beta-S) 5e-05 to 0.001 M

Reaction: Glycerate 3-phosphate + (S)-ATP-beta-S <-> Glycerate 1,3-bisphosphate + (S)-ADP-beta-S (SABIO-RK)